Proposed model for the role of HDs in cellular tension regulation
Hemidesmosomes modulate force generation via focal adhesions. Wei Wang, et al. J Cell Biol. 2020 Feb 3;219(2):e201904137. PMC7041674, F8

Proposed model for the role of HDs in cellular tension regulation. Contractile forces generated by the actomyosin cytoskeleton can prestress IFs, which can counterbalance a further increase in force generation. Binding of the prestressed IFs to β4 in HDs and F-actin–anchored FAs is mediated by plectin (situation on the left). When the HD constraint on actomyosin generated force is eliminated, force transduction across integrins will increase and FAs can further grow and reorganize into larger and more complex structures (situation on the right). Upon increased cellular tension, more FAK can be phosphorylated and subsequently trigger the activation of the PI3K–YAP signaling pathway.
